Mir290a (MGI:MGI:3711323)
GO-CAM causal activity model. Organism: Mus musculus.

Annotated activities:
- Mir290a acts causally upstream of or within regulation of apoptotic process [PMID 21573140]
- Mir290a acts causally upstream of or within negative regulation of apoptotic process [PMID 21573140]
- Mir290a acts causally upstream of or within cellular response to leukemia inhibitory factor [PMID 20439489]
- Mir290a acts causally upstream of or within regulation of SMAD protein signal transduction [PMID 23390484]
- Mir290a acts causally upstream of or within ossification [PMID 25751060]